Curated chemical-gene interactions, Comparative Toxicogenomics Database
Organism: Lepomis macrochirus

The compound metabolite results in increased activity of protein:
- ESR1 (PMID 24689804)

The compound results in increased activity of protein:
- ESR1 (PMID 24689804)

Compound: Equilin (MeSH D004857)
